Pathway figure: Immune cells, smooth muscle cells, and endothelial cells synthesize interleukin-6 from human 7th chromosome
Paper: The effect of polymorphisms (174G> C and 572C> G) on the Interleukin-6 gene in coronary artery disease: a systematic review and meta-analysis. Nader Salari, et al. Genes Environ. 2021;43:1. PMC7802194, F1
Automatic matches of the figure's words to Homo sapiens gene names (unchecked): IL6, EXOSC1, SERPINB4

Caption: Immune cells, smooth muscle cells, and endothelial cells synthesize interleukin-6 from human 7th chromosome. In the liver, interleukin 6 binds to the IL-6 membrane receptor, activating gp130 and stimulating the classical signaling pathway
